# Dexlansoprazole sesquihydrate
KEGG drug D12816

Properties
- Formula: (C16H14F3N3O2S)2. 3H2O
- Exact mass: 792.1835
- Mol weight: 792.77

Efficacy
- Anti-ulcerative, Proton pump inhibitor

Diseases
- Non-erosive gastroesophageal reflux disease

Targets
- ATP4

Pathways of the targets
- Collecting duct acid secretion (hsa04966)
- Gastric acid secretion (hsa04971)

Metabolism
- Enzyme: CYP2C19, CYP3A4

Interactions
- CYP inhibition: CYP2C19

Class
- Gastrointestinal agent
- DG01975  Agents for peptic ulcer
- DG01646  Proton pump inhibitor (PPI)
- Metabolizing enzyme substrate
- DG01639  CYP2C19 substrate
- DG01633  CYP3A/CYP3A4 substrate
- DG02913  CYP3A4 substrate
- Metabolizing enzyme inhibitor
- DG01933  CYP2C19 inhibitor

Classification
- Anatomical Therapeutic Chemical (ATC) classification > A ALIMENTARY TRACT AND METABOLISM > A02 DRUGS FOR ACID RELATED DISORDERS > A02B DRUGS FOR PEPTIC ULCER AND GASTRO-OESOPHAGEAL REFLUX DISEASE (GORD) > A02BC Proton pump inhibitors > A02BC06 Dexlansoprazole
- Drug groups > Gastrointestinal agent > DG01975  Agents for peptic ulcer > DG01646  Proton pump inhibitor (PPI) > DG03298  Dexlansoprazole
- Drug groups > Metabolizing enzyme substrate > DG01639  CYP2C19 substrate > DG03298  Dexlansoprazole
- Drug groups > Metabolizing enzyme substrate > DG01633  CYP3A/CYP3A4 substrate > DG02913  CYP3A4 substrate > DG03298  Dexlansoprazole
- Drug groups > Metabolizing enzyme inhibitor > DG01933  CYP2C19 inhibitor > DG03298  Dexlansoprazole
- Drug classes > Gastrointestinal agent > DG01646  Proton pump inhibitor (PPI)
- Target-based classification of drugs > Enzymes > Hydrolases (EC3) > ATPase > ATP4
- Drug metabolizing enzymes and transporters [br08309.html] > Drug metabolizing enzymes

Comment
- Benzimidazole derivative
- ATC code: A02BC06
- Chemical structure group: DG03298
- Product (DG03298): D08903<US> D12816<US>

Cross-references
- CAS: 313640-86-7
- PubChem: 497621229
